an N-(1,2-saturated acyl)sphinganine (cpd41505) in ModelSEED biochemistry

formula C20H40NO3R, charge 0; SMILES *CC(=O)N[C@@H](CO)[C@H](O)CCCCCCCCCCCCCCC

ChEBI 86265

Consumed in:
- O2 + 2 H+ + an N-(1,2-saturated acyl)sphinganine + 2 Fe(II)-[cytochrome b5] <=> H2O + an N-[(2'R)-hydroxyacyl]sphinganine + 2 Fe(III)-[cytochrome b5] (rxn52298)
- NADPH + O2 + 2 H+ + an N-(1,2-saturated acyl)sphinganine <=> H2O + NADP + an N-(2-hydroxyacyl)-sphinganine (rxn53192)